Pathway: mitomycin C biosynthesis
Organism: Streptomyces lavendulae

Class: Antibiotic biosynthesis

Member: Sulfate adenylyltransferase subunit 2, gene mmcV, UniProt Q9X5U0, EC 2.7.7.4
  sulfate + ATP + H(+) = adenosine 5'-phosphosulfate + diphosphate [RHEA:18133]
  Function: With CysN forms the ATP sulfurylase (ATPS) that catalyzes the adenylation of sulfate producing adenosine 5'-phosphosulfate (APS) and diphosphate, the first enzymatic step in sulfur assimilation pathway. APS synthesis involves the formation of a high-energy phosphoric-sulfuric acid anhydride bond driven by GTP hydrolysis by CysN coupled to ATP hydrolysis by CysD.
